(-)-linalool,[reduced NADPH---hemoprotein reductase]:oxygen oxidoreductase (8-hydroxylating)
KEGG reaction R09923

[Equation]
(-)-Linalool + [Reduced NADPH---hemoprotein reductase] + Oxygen <=> (6E)-8-Hydroxylinalool + [Oxidized NADPH---hemoprotein reductase] + H2O

[Compounds]
- H2O (C00001, H2O)
- Oxygen (C00007, O2)
- [Reduced NADPH---hemoprotein reductase] (C03024)
- [Oxidized NADPH---hemoprotein reductase] (C03161)
- (6E)-8-Hydroxylinalool (C04433, C10H18O2)
- (-)-Linalool (C11388, C10H18O)

[Substrate-product pairs]
- (6E)-8-Hydroxylinalool / (-)-Linalool (RC01137)

[Pathways]
- Monoterpenoid biosynthesis (map00902)
- Biosynthesis of secondary metabolites (map01110)

[Enzymes]
- 1.14.99.29 deoxyhypusine monooxygenase (EC 1.14.14.84)

[Orthologs]
- linalool 8-monooxygenase (linC, CYP111A, K05525)
- (E)-8-carboxylinalool synthase (CYP76F14, K23810)
